sulfate (Homo sapiens): relations recorded in HumanCyc
These relations were computed from reaction records, so a cited paper may support only one of the underlying steps.

sulfate is produced from N-sulfo-D-glucosamine; aryl sulfate; chondroitin sulfate; dehydroepiandrosterone sulfate(1-) [PMID 2668275, 6957717].